Curated chemical-gene interactions, Comparative Toxicogenomics Database
Organism: Mus musculus

Effects on cell and tissue processes:
- the compound results in increased autophagy, in Antigen-Presenting Cells (PMID 19252503)

Compound: antigen 85B, Mycobacterium tuberculosis (MeSH C121433)
